Regulon: GEMM_RNA_motif regulon
Species: Shewanella halifaxensis HAW-EB4
Database: RegPrecise 3
Biological process: Second messenger response
Effector: Cyclic diguanylate
Regulator family: RF01051
Regulog: GEMM_RNA_motif - Shewanellaceae
Regulator type: RNA regulatory element
Size: 2 genes in 2 operons
Method: comparative genomics reconstruction; positions are relative to the first gene's start codon

Regulated operons:
Operon chiA2
  Element: TTGATGAAAAAGGCA... at -157 (score 70.7)
  chiA2 (Shal_3745): Chitinase (EC 3.2.1.14)
Operon PF10462
  Element: CAGCGAAAAGGCAAA... at -190 (score 76.9)
  PF10462 (Shal_3479): Peptidase M66, PF10462
